Irani2015 - Genome-scale metabolic model of P.pastoris N-glycosylation (BioModels BIOMD0000001096): Glutathione metabolism
Organism: Komagataella pastoris
16 reactions and 21 genes.

1. tryparedoxin:hydroperoxide oxidoreductase (r95)
   Tryparedoxin + ROOH_HO2R => H2O_H2O + Tryparedoxin disulfide + ROH_HOR  (cytosol)
   Genes: (PAS_chr3_0906) or (PAS_chr1-1_0155) or (PAS_chr2-2_0220)

2. glutathione gamma-glutamylaminopeptidase (r416)
   H2O_H2O + Glutathione_C10H17N3O6S => L-Glutamate_C5H9NO4 + Cys-Gly_C5H10N2O3S  (cytosol)
   Genes: PAS_chr3_0561

3. L-glutamate:L-cysteine gamma-ligase (ADP-forming) (r1054)
   ATP_C10H16N5O13P3 + L-Glutamate_C5H9NO4 + L-Cysteine_C3H7NO2S => ADP_C10H15N5O10P2 + Orthophosphate_H3O4P + gamma-L-Glutamyl-L-cysteine_C8H14N2O5S  (cytosol)
   Genes: PAS_chr1-1_0184

4. (5-L-Glutamyl)-L-amino-acid 5-glutamyltransferase (cyclizing) (r418)
   gamma-L-Glutamyl-L-cysteine_C8H14N2O5S <=> L-Cysteine_C3H7NO2S + 5-Oxoproline_C5H7NO3  (cytosol)

5. 5-oxo-L-proline amidohydrolase (ATP-hydrolysing) (r800)
   ATP_C10H16N5O13P3 + 2 H2O_H2O + 5-Oxoproline_C5H7NO3 => ADP_C10H15N5O10P2 + Orthophosphate_H3O4P + L-Glutamate_C5H9NO4  (cytosol)
   Genes: PAS_chr2-2_0423

6. gamma-L-glutamyl-L-cysteine:glycine ligase (ADP-forming) (r1055)
   ATP_C10H16N5O13P3 + Glycine_C2H5NO2 + gamma-L-Glutamyl-L-cysteine_C8H14N2O5S => ADP_C10H15N5O10P2 + Orthophosphate_H3O4P + Glutathione_C10H17N3O6S  (cytosol)
   Genes: PAS_chr1-4_0496

7. glutathione:hydrogen-peroxide oxidoreductase (r97)
   H2O2_H2O2 + 2 Glutathione_C10H17N3O6S => 2 H2O_H2O + Glutathione disulfide_C20H32N6O12S2  (cytosol)
   Genes: PAS_chr2-2_0382

8. L-cysteinylglycine dipeptidase (r779)
   H2O_H2O + Cys-Gly_C5H10N2O3S => Glycine_C2H5NO2 + L-Cysteine_C3H7NO2S  (cytosol)
   Genes: (PAS_chr3_0388) or (PAS_chr2-1_0667) or (PAS_chr2-2_0159) or (PAS_chr1-1_0111) or (PAS_chr1-4_0468) or (PAS_chr2-1_0652) or (PAS_chr2-2_0380)

9. glutathione:NAD+ oxidoreductase (r280)
   H+_H + NADPH_C21H30N7O17P3 + Glutathione disulfide_C20H32N6O12S2 => NADP+_C21H28N7O17P3 + 2 Glutathione_C10H17N3O6S  (cytosol)
   Genes: PAS_chr3_1011

10. Isocitrate:NADP+ oxidoreductase (decarboxylating) (r71)
   NADP+_C21H28N7O17P3 + Isocitrate_C6H8O7 => H+_H + CO2_CO2 + NADPH_C21H30N7O17P3 + 2-Oxoglutarate_C5H6O5  (cytosol)
   Genes: PAS_chr2-1_0580

11. trypanathione:NADP+ oxidoreductase (r273)
   H+_H + NADPH_C21H30N7O17P3 + Trypanothione disulfide_C27H47N9O10S2 => NADP+_C21H28N7O17P3 + Trypanothione_C27H49N9O10S2  (cytosol)

12. trypanothione:hydroperoxide oxidoreductase (r96)
   Trypanothione_C27H49N9O10S2 + ROOH_HO2R => H2O_H2O + Trypanothione disulfide_C27H47N9O10S2 + ROH_HOR  (cytosol)
   Genes: (PAS_chr3_0906) or (PAS_chr1-1_0155) or (PAS_chr2-2_0220)

13. 2'-deoxyribonucleoside-diphosphate:tryparedoxin-disulfide (r139)
   Tryparedoxin + Ribonucleoside diphosphate_C5H11O10P2R => H2O_H2O + Tryparedoxin disulfide + 2'-Deoxyribonucleoside diphosphate_C5H11O9P2R  (cytosol)
   Genes: (PAS_chr1-1_0282) or (PAS_chr4_0197) or (PAS_chr2-1_0209)

14. glutathione:NAD+ oxidoreductase (r279)
   H+_H + NADPH_C21H30N7O17P3 + Glutathione disulfide_C20H32N6O12S2 => NADP+_C21H28N7O17P3 + 2 Glutathione_C10H17N3O6S  (mitochondrion)
   Genes: PAS_chr3_1011

15. (5-L-glutamyl)-peptide:amino-acid 5-glutamyltransferase (r417)
   (5-L-Glutamyl)-peptide_C7H11N2O5R(C2H2NOR)n + Amino acid_C2H4NO2R <=> Peptide_C2H4NO2R(C2H2NOR)n + 5-L-Glutamyl amino acid_C7H11N2O5R  (cytosol)
   Genes: PAS_chr3_0561

16. S-adenosylmethioninamine:cadaverine 3-aminopropyltransferase (r497)
   S-Adenosylmethioninamine_C14H23N6O3S + Cadaverine_C5H14N2 => 5'-Methylthioadenosine_C11H15N5O3S + Aminopropylcadaverine_C8H21N3  (cytosol)
   Genes: PAS_chr2-1_0885